b4gat1 (ZFIN:ZDB-GENE-121001-5)
Organism: Danio rerio
Type: Gene Ontology causal activity model

Annotated activities:
- b4gat1 acts causally upstream of or within glycoprotein biosynthetic process [PMID 23359570]
- b4gat1 acts causally upstream of or within muscle cell development [PMID 23359570]